The Hexameric Cyclic Helicate/(Fe(II))5-coordinated Pentafoil Knot (CHPK) Family (TC 1.D.143)

Transporter Classification Database family. Class 1: Channels/Pores; subclass 1.D: Non-Ribosomally Synthesized Channels.

The Hexameric Cyclic Helicate/(Fe(II))5-coordinated Pentafoil Knot (CHPK) Anion Transporter Family

An (Fe(II))6-coordinated triply interlocked ('Star of David') [2]catenane link) (Leigh et al. 2014) and a Fe(II))5-coordinated pentafoil knot selectively transport anions across phospholipid bilayers (August et al. 2020). Allostery, topology, and building block stoichiometry all play important roles in the efficacy of the ionophoric activity. Multiple Fe(II) cation coordination by the interlocked molecules is crucial: the demetalated catenane exhibits no anion binding in solution, nor any transmembrane ion transport properties. However, the topologically trivial, Lehn-type cyclic hexameric Fe(II) helicates-which have similar anion binding affinities to the metalated Star of David catenane in solution-also display no ion transport properties. The unanticipated difference in behavior between the open- and closed-loop structures may arise from conformational restrictions in the linking groups that likely enhances the rigidity of the channel-forming topologically complex molecules. The (Fe(II))6-coordinated Star of David catenane, derived from a hexameric cyclic helicate, is 2 orders of magnitude more potent in terms of ion transport than the (Fe(II))5-coordinated pentafoil knot, derived from a cyclic pentamer of the same building block. The reduced efficacy is reminiscent of multisubunit protein ion channels assembled with incorrect monomer stoichiometries (August et al. 2020).

A metal-organic framework featuring fused Star-of-David catenanes with two triangular metallacycles with opposite handedness are triply intertwined forming a Star-of-David catenane. Each catenane fuses with its six neighbors to generate a porous twofold intercatenated gyroid framework. The compound possesses exceptional stability and exhibits multiple functionalities including highly selective CO2 capture, high proton conductivity, and coexistence of slow magnetic relaxation and long-range ordering (Huang et al. 2017).